trandolapril
Canis lupus familiaris, Comparative Toxicogenomics Database, MeSH C052035

Effects on cell and tissue processes:
- [trandolapril co-treated with Verapamil] inhibits the reaction [Oxygen deficiency results in increased vasoconstriction], in Coronary Vessels (PMID 8909991)
